# PA28-20S proteasome

Organism: Homo sapiens
Source: CORUM
Cell line: blood
Purification: cosedimentation through density gradient
Reference: PMID 11676531

The proteasome is an essential component of the ATP-dependent proteolytic pathway in eukaryotic cells and is responsible for the degradation of most cellular proteins (for reviews see PMID:8811196 and PMID:10872471). It contains a barrel-shaped proteolytic core complex (the 20S proteasome), and is capped at one or both ends by regulatory complexes like the 19S complex (PMID:11812135), modulator (PMID:8621709), PA28 (PMID:9325261) and PA28gamma (PMID:9325261). Interferon-gamma (IFN-gamma) alters the peptide-degrading specificity of proteasomes and produces an immunoproteasome responsible for accelerated processing of nonself endogenous antigens by inducing the replacement of subunits Psmb5, Psmb6 and Psmb7 by Psmb8, Psmb9 and Psmb10, respectively.

Subunits (16):
- PSMA1 (proteasome 20S subunit alpha 1): Proteasome subunit alpha type-1
- PSMA2 (proteasome 20S subunit alpha 2): Proteasome subunit alpha type-2
- PSMA3 (proteasome 20S subunit alpha 3): Proteasome subunit alpha type-3
- PSMA4 (proteasome 20S subunit alpha 4): Proteasome subunit alpha type-4
- PSMA5 (proteasome 20S subunit alpha 5): Proteasome subunit alpha type-5
- PSMA6 (proteasome 20S subunit alpha 6): Proteasome subunit alpha type-6
- PSMA7 (proteasome 20S subunit alpha 7): Proteasome subunit alpha type-7
- PSMB1 (proteasome 20S subunit beta 1): Proteasome subunit beta type-1
- PSMB2 (proteasome 20S subunit beta 2): Proteasome subunit beta type-2
- PSMB3 (proteasome 20S subunit beta 3): Proteasome subunit beta type-3
- PSMB4 (proteasome 20S subunit beta 4): Proteasome subunit beta type-4
- PSMB5 (proteasome 20S subunit beta 5): Proteasome subunit beta type-5
- PSMB6 (proteasome 20S subunit beta 6): Proteasome subunit beta type-6
- PSMB7 (proteasome 20S subunit beta 7): Proteasome subunit beta type-7
- PSME1 (proteasome activator subunit 1): Proteasome activator complex subunit 1
- PSME2 (proteasome activator subunit 2): Proteasome activator complex subunit 2

Synonyms: 11S-20S proteasome
Functions: nucleus; cytoplasm; ubiquitin-dependent protein catabolic process; response to stress; protein processing; proteasome-mediated ubiquitin-dependent protein catabolic process
Drugs: In murine hepatocellular carcinoma cells, it was shown that bortezomib inhibits activity of the PA28-20S proteasome (PMID: 30257462). We found no information about the effect of carfilzomib or ixazomib on the PA28-20S proteasome.
